NADH-ubiquinone oxidoreductase chain 2 (gene MT-ND2, UniProt P03892, BMDBP00337)

Organism: Bos taurus
Type: enzyme
EC: 7.1.1.2
General function: Energy production and conversion
Specific function: Core subunit of the mitochondrial membrane respiratory chain NADH dehydrogenase (Complex I) that is believed to belong to the minimal assembly required for catalysis. Complex I functions in the transfer of electrons from NADH to the respiratory chain. The immediate electron acceptor for the enzyme is believed to be ubiquinone.

Associated metabolites:
NAD; Ubiquinol; QH2; NADH; Ubiquinone; Ubiquinol-6